Causal activity model. Organism: Danio rerio.

1. activity of tamalin [mutant phenotype: PMID 36362204]
   is causally upstream of or within spinal cord development [mutant phenotype: PMID 36362204]

2. activity of arf6a [genetic interaction: PMID 36362204]
   is causally upstream of or within spinal cord development [genetic interaction: PMID 36362204]

3. activity of arf6b [genetic interaction: PMID 36362204]
   is causally upstream of or within spinal cord development [genetic interaction: PMID 36362204]

4. activity of tamalin [mutant phenotype: PMID 36362204]
   is causally upstream of or within regulation of neuron apoptotic process [mutant phenotype: PMID 36362204]

5. activity of arf6a [genetic interaction: PMID 36362204]
   is causally upstream of or within regulation of neuron apoptotic process [genetic interaction: PMID 36362204]

6. activity of arf6b [genetic interaction: PMID 36362204]
   is causally upstream of or within regulation of neuron apoptotic process [genetic interaction: PMID 36362204]

7. activity of tamalin [mutant phenotype: PMID 36362204]
   is causally upstream of or within regulation of oligodendrocyte apoptotic process [mutant phenotype: PMID 36362204]

8. activity of arf6a [genetic interaction: PMID 36362204]
   is causally upstream of or within regulation of oligodendrocyte apoptotic process [genetic interaction: PMID 36362204]

9. activity of arf6b [genetic interaction: PMID 36362204]
   is causally upstream of or within regulation of oligodendrocyte apoptotic process [genetic interaction: PMID 36362204]
Other statements:
- molecular_function
- regulation of neuron apoptotic process
- regulation of oligodendrocyte apoptotic process
- spinal cord development
- tamalin

Gene products: arf6a, arf6b, tamalin

Model: Spinal cord development enabled by tamalin, arf6a, and arf6b Drer